Regulon: SmtB regulon
Organism: Synechococcus sp. PCC 7002
Source: RegPrecise 3
Regulator type: Transcription factor
Regulation mode: repressor
Size: 2 genes in 2 operons
Method: comparative genomics reconstruction; positions are relative to the first gene's start codon
Biological process: Zinc resistance
Effector: Zinc ion, (Zn2+)
Regulator family: ArsR
Regulator locus tag: SYNPCC7002_A2564
Regulog: SmtB - Cyanobacteria

Regulated operons:
Operon smtA
  Sites: AATACCTGAATAATTGTTCATGTGTT at -85 (score 7.2); AAAATGTGAACAATCGTTCAACTATT at -53 (score 6.2)
  smtA (SYNPCC7002_A2563): Metallothionein
Operon smtB
  Sites: AATAGTTGAACGATTGTTCACATTTT at -75 (score 6.2); AACACATGAACAATTATTCAGGTATT at -43 (score 7.2)
  smtB (SYNPCC7002_A2564): Zinc stress transcriptional regulator, ArsR family
